nitrogen fixation protein NifZ
KEGG ortholog K02597
Symbol: nifZ

Functional classification
* KEGG Orthology (KO) > Not Included in Pathway or Brite > Unclassified: metabolism > Energy metabolism
